# FA core complex
Organism: Homo sapiens
Source: HGNC, mainclass

Members (9):
- FAAP100, FANCA, FANCB, FANCC, FANCE, FANCF, FANCG, FANCL, FANCM